SERTAD3: pathway-derived functional interactions
Reactome functional interaction network. Organism: Homo sapiens.

SERTAD3 is acted on by [expression control] TFAP2A, TFAP2C.